p130Cas and p140Cap signalling involved in migration and invasion
The adaptor proteins p140CAP and p130CAS as molecular hubs in cell migration and invasion of cancer cells. Paola Di Stefano, et al. Am J Cancer Res. 2011;1(5):663-673. PMC3189826, F1

p130Cas and p140Cap signalling involved in migration and invasion. Upon extracellular matrix binding or growth factors stimulation, integrins and Receptor Protein Tyrosine Kinases (RPTK) represent the major upstream regulators of p130Cas and p140Cap, mainly through the regulation of Src kinase activity. Once tyrosine phosphory-lated by Src, p130Cas recruits proteins that activate downstream pathways, resulting in actin cytoskeleton reorganization, increased cell motility and migration. p130Cas by acting on metalloproteinases (MMPs) promoter is also required for the invasive program. Upon cell matrix adhesion or mitogen stimulus, p140Cap inhibits Src kinase activity and p130Cas tyrosine phosphorylation and p130Cas/Crk complex formation. As a consequence, the effect of p130Cas on actin cytoskeleton re-organization is impaired and cell migration and invasion are inhibited. Moreover, by inactivating Src, p140Cap also regulates the epidermal growth factor receptor (EGFR) pathway through E-cadherin-dependent inactivation of EGFR signalling. p140Cap by interacting with E-cadherin and EGFR at the cell membrane, immobilizes E-Cadherin at the cell membrane thus preventing cell migration and invasion.

Text mining of the figure suggests these Homo sapiens genes: ERBB2, CDH1, CSK, SRC, CRK
